FES: innate immunity interactions
Curated in InnateDB. Organism: Homo sapiens.

ELF1 interacts with FES (physical association; FES dna). unspecified method, PMID 8657143; electrophoretic mobility supershift assay, monocyte, histiocytic lymphoma cell, PMID 8657143
FES interacts with SPI1 (physical association; FES dna). unspecified method, PMID 8657143; unspecified method, PMID 9368014; electrophoretic mobility supershift assay, monocyte, histiocytic lymphoma cell, PMID 8657143
FES physically interacts with Sfpi1 (physical interaction; FES dna). electrophoretic mobility shift assay, PMID 10196196